Organism: Bacillus subtilis 168
Source: DBTBS 4.1

Genes
Genes Synonyms Direction Genome position Function COG ID
ylbB
+ 1565849..1566295 COG2905T
ylbC
+ 1566379..1567419 COG2340S

Operon evidence: Genome analysis
Reference: Wang S, et al. (2006)

Promoters

Binding factor Regulation Location Absolute position Binding seq.(cis-element) Experimental evidence
SigF Promoter -39:+8 1565716..1565762 CTCCTTATAAAAATTACCTTTCCTGACAATCATAGTATGAAAGCGTT Wang S, et al. (2006): AR, Race-PCR

Terminator

Terminator sequence Absolute position Position from stop codon Free energy [kcal/mol] Downstream of
GGTAATGAAAGCCGCGGACGAATGGTTCCCGGCTTTTTCTATTTCCAT
          >>>>>>>>>     <<<<<<<<<
1567425..1567447
6..28
-11.4
ylbC

Regulated operon: ylbBC
